Mevalonate pathway
Myopathy and ataxia related to impaired mitochondrial function in mevalonate kinase deficiency. Alessia Pugliese, et al. Orphanet J Rare Dis. 2026;21(NA). PMC13005309, F1

Overview of the mevalonate pathway. Mevalonate pathway leads to the synthesis of Isopentenyl-5-PP, which is next converted into Farnesyl-PP. Farnesyl-PP starts the cholesterol and non-cholesterol pathways, resulting in resulting in the production of cholesterol, dolichol, CoQ10, and metabolites responsible for several proteins prenylation. In MKD, a blockade occurs at the conversion of mevalonic acid into mevalonate 5-P, due to deficiency of mevalonate kinase enzyme. Abbreviations: HSCoA Coenzyme A; HMG-CoA 3-hydroxy-3-methylglutaryl-coenzyme A; NADPH Nicotinamide adenine dinucleotide phosphate hydrogen; NADP Nicotinamide adenine dinucleotide phosphate; P Phosphate; PP Pyrophosphate; CoQ10 Coenzyme Q10; MKD mevalonate kinase deficiency
